Drug: Navepegritide (USAN/INN)
KEGG drug D13294
Also called: Yuviwel (TN)

[Properties]
- Formula: C231H386N64O67S5. (C2H4O)4n
- Type: Peptide Modified peptide
- Sequence: LQEHPNARKY KGANKKGLSK GCFGLKLDRI GSMSGLGC

[Efficacy]
- Achondroplasia therapeutic agent

[Diseases]
- Achondroplasia

[Targets]
- NPR2

[Pathways of the targets]
- cGMP-PKG signaling pathway (hsa04022)

[Classification]
- Target-based classification of drugs > Protein kinases > Serine/threonine kinases > Other > NPR2
- New drug approvals in the USA [br08319.html] > New molecular entities and new therapeutic biological products
- New drug approvals in the USA, Europe and Japan [br08328.html] > Approval dates by FDA, EMA and PMDA

[Comment]
- Treatment of achondroplasia and other skeletal disorders
- modified c-Type natriuretic peptide (CNP): CNP fragment conjugated at Lys26 with linker

[Cross-references]
- CAS: 2413551-27-4
- PubChem: 528318784
